BioModels BIOMD0000000186: Ibrahim2008 - Mitotic Spindle Assembly Checkpoint - Dissociation variant

Organism: Homo sapiens
Publication: PMID 18253502
Annotated as: Reactome REACT_2137.2, GO:0007094, KEGG hsa04110

Ibrahim2008 - Mitotic Spindle Assembly Checkpoint - Dissociation variant
The Mitotic Spindle Assembly Checkpoint ((M)SAC) is an evolutionary conserved mechanism. This model incorporates the perspectives of three central control pathways, namely Mad1/Mad2 induced Cdc20 sequestering based on the Template Model, MCC formation, and APC inhibition. MCC:APC dissociation is described by two alternatives models, namely the "Dissociation" and the "Convey" model variants. Both these model are available in BioModels Database. This model corresponds to the "Dissociation" variant.
This model is described in the article:
In-silico modeling of the mitotic spindle assembly checkpoint.
Ibrahim B, Diekmann S, Schmitt E, Dittrich P
PLoS One. 2008 Feb 6;3(2):e1555.
Abstract:
BACKGROUND: The Mitotic Spindle Assembly Checkpoint ((M)SAC) is an evolutionary conserved mechanism that ensures the correct segregation of chromosomes by restraining cell cycle progression from entering anaphase until all chromosomes have made proper bipolar attachments to the mitotic spindle. Its malfunction can lead to cancer.
PRINCIPLE FINDINGS: We have constructed and validated for the human (M)SAC mechanism an in silico dynamical model, integrating 11 proteins and complexes. The model incorporates the perspectives of three central control pathways, namely Mad1/Mad2 induced Cdc20 sequestering based on the Template Model, MCC formation, and APC inhibition. Originating from the biochemical reactions for the underlying molecular processes, non-linear ordinary differential equations for the concentrations of 11 proteins and complexes of the (M)SAC are derived. Most of the kinetic constants are taken from literature, the remaining four unknown parameters are derived by an evolutionary optimization procedure for an objective function describing the dynamics of the APC:Cdc20 complex. MCC:APC dissociation is described by two alternatives, namely the "Dissociation" and the "Convey" model variants. The attachment of the kinetochore to microtubuli is simulated by a switching parameter silencing those reactions which are stopped by the attachment. For both, the Dissociation and the Convey variants, we compare two different scenarios concerning the microtubule attachment dependent control of the dissociation reaction. Our model is validated by simulation of ten perturbation experiments.
CONCLUSION: Only in the controlled case, our models show (M)SAC behaviour at meta- to anaphase transition in agreement with experimental observations. Our simulations revealed that for (M)SAC activation, Cdc20 is not fully sequestered; instead APC is inhibited by MCC binding.
This model describes the controlled dissociation variant of the mitotic spindle assembly checkpoint. If the tool you use has problems with events, you can uncomment the assignment rules for u and u_prime and comment out the list of events.
In accordance with the authors due to typos in the original publication some initial conditions and parameters were slightly changed in the model:
article model
[O-Mad2]
1.5e-7 M 1.3e-7 M
[BubR1:Bub3]
1.30e-7 M 1.27e-7 M
k -4
0.01 M -1 s -1
0.02 M -1 s -1
k -5
0.1 M -1 s -1
0.2 M -1 s -1

Compartments: Cytoplasm (size 1) GO:0005737

Species
- Mad1:C-Mad2: symbol Mad1_CMad2; initial 5e-08; GO:0043234; UniProt Q13257 MAD2L1; UniProt Q9Y6D9 MAD1L1
- O-Mad2: symbol OMad2; initial 1.3e-07; UniProt Q13257 MAD2L1. Open conformation of Mad2
- Mad1:C-Mad2:O-Mad2*: symbol Mad1_CMad2_OMad2; initial 0; UniProt Q13257 MAD2L1; UniProt Q9Y6D9 MAD1L1; GO:0043234
- Cdc20: initial 2.2e-07; UniProt Q12834 CDC20
- Cdc20:C-Mad2: symbol Cdc20_CMad2; initial 0; UniProt Q13257 MAD2L1; UniProt Q12834 CDC20
- Bub3:BubR1: symbol Bub3_BubR1; initial 1.27e-07; UniProt Q60566; UniProt O43684 BUB3
- MCC: initial 0; UniProt Q12834 CDC20; UniProt Q13257 MAD2L1; UniProt Q60566; UniProt O43684 BUB3; GO:0033597
- Bub3:BubR1:Cdc20: symbol Bub3_BubR1_Cdc20; initial 0; UniProt Q12834 CDC20; UniProt Q60566; UniProt O43684 BUB3
- APC: initial 9e-08; GO:0005680; UniProt Q8NHZ8 CDC26; UniProt Q9BS18 ANAPC13; UniProt Q9NYG5 ANAPC11; UniProt Q9UM13 ANAPC10; UniProt Q9UJX2 CDC23; UniProt Q9UJX3 ANAPC7; UniProt Q13042 CDC16
- MCC:APC: symbol MCC_APC; initial 0; UniProt Q12834 CDC20; UniProt Q13257 MAD2L1; UniProt Q60566; UniProt O43684 BUB3; UniProt Q8NHZ8 CDC26; UniProt Q9BS18 ANAPC13; UniProt Q9NYG5 ANAPC11; UniProt Q9UM13 ANAPC10
- APC:Cdc20: symbol APC_Cdc20; initial 0; UniProt Q12834 CDC20; UniProt Q8NHZ8 CDC26; UniProt Q9BS18 ANAPC13; UniProt Q9NYG5 ANAPC11; UniProt Q9UM13 ANAPC10; UniProt Q9UJX2 CDC23; UniProt Q9UJX3 ANAPC7; UniProt Q13042 CDC16

Reactions
1. R1: Mad1:C-Mad2 + O-Mad2 <=> Mad1:C-Mad2:O-Mad2*
   rate = Cytoplasm * (u * k1f * Mad1_CMad2 * OMad2 - k1r * Mad1_CMad2_OMad2)
   GO:0032092, GO:0043241, GO:0006461
2. R2: Mad1:C-Mad2:O-Mad2* + Cdc20 => Mad1:C-Mad2 + Cdc20:C-Mad2
   rate = u * k2f * Mad1_CMad2_OMad2 * Cytoplasm * Cdc20
   GO:0032092, GO:0006461
3. R3: Cdc20:C-Mad2 => Cdc20 + O-Mad2
   rate = k3f * Cdc20_CMad2 * Cytoplasm
   GO:0043241
4. R4: Cdc20:C-Mad2 + Bub3:BubR1 <=> MCC
   rate = Cytoplasm * (u * k4f * Cdc20_CMad2 * Bub3_BubR1 - k4r * MCC)
   Reactome REACT_36.2, GO:0043241, GO:0006461
5. R5: Bub3:BubR1 + Cdc20 <=> Bub3:BubR1:Cdc20
   rate = Cytoplasm * (u * k5f * Bub3_BubR1 * Cdc20 - k5r * Bub3_BubR1_Cdc20)
   GO:0043241, GO:0006461
6. R6: O-Mad2 + Cdc20 => Cdc20:C-Mad2
   rate = kf6 * OMad2 * Cdc20 * Cytoplasm
   GO:0006461
7. R7: MCC + APC => MCC:APC
   rate = u * k7f * MCC * APC * Cytoplasm
   GO:0043623, GO:0051436
8. R7a: MCC:APC => MCC + APC
   rate = u_prime * k7r * MCC_APC * Cytoplasm
   GO:0043624
9. R8: APC + Cdc20 <=> APC:Cdc20
   rate = Cytoplasm * (k8f * APC * Cdc20 - k8r * APC_Cdc20)
   GO:0043623, GO:0007092

Parameters
k1f = 200000 liter per mole per second; k1r = 0.2 per second; k2f = 1e+08 liter per mole per second; k3f = 0.01 per second; k4f = 1e+07 liter per mole per second; k4r = 0.02 per second; k5f = 10000 liter per mole per second; k5r = 0.2 per second; kf6 = 1000 liter per mole per second; k7f = 1e+08 liter per mole per second; k7r = 0.08 per second; k8f = 5e+06 liter per mole per second
k8r = 0.08 per second; u = 1; u_prime = 0; const_val_0 = 0; const_val_1 = 1

Events
- Microtubule attachment: when time > 2000, set u = const_val_0, u_prime = const_val_1